MNXR170638: reaction in the MetaNetX namespace

Reaction: CMP (MNXM1103302) + H(+) (MNXM1) + a globoside DSGG (MNXM742376) = CMP-N-acetyl-beta-neuraminate (MNXM1103953) + a globoside MSGG (MNXM742375)
Mass and charge balanced.
Compounds:
- CMP (MNXM1103302; chebi:60377), C9H12N3O8P, charge -2, SMILES NC1=NC(=O)N([C@@H]2O[C@H](COP(=O)([O-])[O-])[C@@H](O)[C@H]2O)C=C1
- H(+) (MNXM1; mnx:PROTON), H, charge 1, SMILES [H+]
- a globoside DSGG (MNXM742376; chebi:140624), C58H92N4O44*2, charge -2, SMILES [*]C(=O)N[C@@H](CO[C@@H]1O[C@H](CO)[C@@H](O[C@@H]2O[C@H](CO)[C@H](O[C@H]3O[C@H](CO)[C@H](O)[C@H](O[C@@H]4O[C@H](CO[C@]5(C(=O)[O-])C[C@H](O)[C@@H](NC(C)=O)[C@H]([C@H](O)[C@H](O)CO)O5)[C@H](O)[C@H](O[C@@H]5O[C@H](CO)[C@H](O)[C@H](O[C@]6(C(=O)[O-])C[C@H](O)[C@@H](NC(C)=O)[C@H]([C@H](O)[C@H](O)CO)O6)[C@H]5O)[C@H]4NC(C)=O)[C@H]3O)[C@H](O)[C@H]2O)[C@H](O)[C@H]1O)[C@@H]([*])O
- CMP-N-acetyl-beta-neuraminate (MNXM1103953; chebi:57812), C20H29N4O16P, charge -2, SMILES CC(=O)N[C@H]1[C@H]([C@H](O)[C@H](O)CO)O[C@](OP(=O)([O-])OC[C@H]2O[C@@H](N3C=CC(N)=NC3=O)[C@H](O)[C@@H]2O)(C(=O)[O-])C[C@@H]1O
- a globoside MSGG (MNXM742375; chebi:140623), C47H76N3O36*2, charge -1, SMILES [*]C(=O)N[C@@H](CO[C@@H]1O[C@H](CO)[C@@H](O[C@@H]2O[C@H](CO)[C@H](O[C@H]3O[C@H](CO)[C@H](O)[C@H](O[C@@H]4O[C@H](CO)[C@H](O)[C@H](O[C@@H]5O[C@H](CO)[C@H](O)[C@H](O[C@]6(C(=O)[O-])C[C@H](O)[C@@H](NC(C)=O)[C@H]([C@H](O)[C@H](O)CO)O6)[C@H]5O)[C@H]4NC(C)=O)[C@H]3O)[C@H](O)[C@H]2O)[C@H](O)[C@H]1O)[C@@H]([*])O

The same reaction in each source database:
- Rhea 56088: a globoside MSGG + CMP-N-acetyl-beta-neuraminate = a globoside DSGG + CMP + H(+)
